Nafarelin
KEGG drug group DG00500

Class:
  Hormonal agent
  DG01494  Gonadotropin-releasing hormone receptor agonist

Members:
  D08241  Nafarelin (INN)
  D00990  Nafarelin acetate (USAN); Nafarelin acetate hydrate (JAN)  <JP/US>

Comment:
  ATC code: H01CA02
